Organism: Thermosipho melanesiensis (strain DSM 12029 / CIP 104789 / BI429)

Member: 8-amino-7-oxononanoate synthase, gene bioF (Tmel_1346), UniProt A6LMP4, EC 2.3.1.47
  6-carboxyhexanoyl-[ACP] + L-alanine + H(+) = (8S)-8-amino-7-oxononanoate + holo-[ACP] + CO2 [RHEA:42288]
  Cofactors: pyridoxal 5'-phosphate
  Function: Catalyzes the decarboxylative condensation of pimeloyl-[acyl-carrier protein] and L-alanine to produce 8-amino-7-oxononanoate (AON), [acyl-carrier protein], and carbon dioxide.
  Evidence for the pathway: by similarity

Pathway: biotin biosynthesis (cofactor biosynthesis) in Thermosipho melanesiensis (strain DSM 12029 / CIP 104789 / BI429).
